MNXR109444: 4-(hydroxymethyl)benzenesulfonate:NAD+ oxidoreductase

Reaction: NADH + H(+) + 4-formylbenzenesulfonate = 4-(hydroxymethyl)benzenesulfonate + NAD(+)
Mass and charge balanced.
Compounds:
- NADH (MNXM10; chebi:57945), C21H27N7O14P2, charge -2, SMILES NC(=O)C1=CN([C@@H]2O[C@H](COP(=O)([O-])OP(=O)([O-])OC[C@H]3O[C@@H](N4C=NC5=C4N=CN=C5N)[C@H](O)[C@@H]3O)[C@@H](O)[C@H]2O)C=CC1
- H(+) (MNXM1; mnx:PROTON), H, charge 1, SMILES [H+]
- 4-formylbenzenesulfonate (MNXM2194; chebi:11987), C7H5O4S, charge -1, SMILES O=CC1=CC=C(S(=O)(=O)[O-])C=C1
- 4-(hydroxymethyl)benzenesulfonate (MNXM3180; chebi:11944), C7H7O4S, charge -1, SMILES O=S(=O)([O-])C1=CC=C(CO)C=C1
- NAD(+) (MNXM8; chebi:57540), C21H26N7O14P2, charge -1, SMILES NC(=O)C1=CC=C[N+]([C@@H]2O[C@H](COP(=O)([O-])OP(=O)([O-])OC[C@H]3O[C@@H](N4C=NC5=C4N=CN=C5N)[C@H](O)[C@@H]3O)[C@@H](O)[C@H]2O)=C1
EC numbers: 1.1.1.257 (4-(hydroxymethyl)benzenesulfonate dehydrogenase)

The same reaction in each source database:
- KEGG R05271 (4-(hydroxymethyl)benzenesulfonate:NAD+ oxidoreductase): 4-Sulfobenzyl alcohol + NAD+ <=> 4-Sulfobenzaldehyde + NADH + H+
- MetaCyc SOLDEHYD-RXN: 4-sulfobenzyl alcohol + NAD+ <=> 4-sulfobenzaldehyde + H+ + NADH
- Rhea 24412: 4-(hydroxymethyl)benzenesulfonate + NAD(+) = 4-formylbenzenesulfonate + NADH + H(+)
- ModelSEED rxn03583 (4-(hydroxymethyl)benzenesulfonate:NAD+ oxidoreductase; 4-(hydroxymethyl)benzenesulfonate dehydrogenase; R05271): NAD + 4-Sulfobenzyl alcohol = NADH + H+ + 4-Sulfobenzaldehyde
